Kinase: PAK2 (p21 (RAC1) activated kinase 2)
Organism: Homo sapiens
Source: PhosphoSitePlus kinase-substrate dataset
Notation: residue and position, then seven residues on each side, with modifiable residues in lower case

Substrates (21):
- NF2 (NF2, moesin-ezrin-radixin like (MERLIN) tumor suppressor): S518 DTDMKRLsMEIEKEK in ERM_C (in vivo and in vitro)
- SLC25A5 (solute carrier family 25 member 5): T107 LGGVDkRtQFWLyFA (in vivo)
- CTNNB1 (catenin beta 1): S552 QDtQRRtsMGGtQQQ (in vivo)
- MYC (MYC proto-oncogene, bHLH transcription factor): S388 RRNELkRsFFALRDQ in HLH (in vivo and in vitro); T373 EENVkRRtHNVLERQ in HLH (in vivo); T415 VVILKkAtAYILsVQ in HLH (in vivo)
- RAF1 (Raf-1 proto-oncogene, serine/threonine kinase): S338 RPRGQRDssyyWEIE (in vivo and in vitro)
- ARHGAP15 (Rho GTPase activating protein 15): S292 kVCERENsTVPWFVk (in vitro); S4 ____MQKsTNsDTSV (in vitro); S43 DRLsQsksMILTDVG (in vitro); S41 HHDRLsQsksMILTD (in vitro)
- EIF4G1 (eukaryotic translation initiation factor 4 gamma 1): S895 RDIARRRsLGNIkFI in MIF4G (in vitro)
- MICAL1 (microtubule associated monooxygenase, calponin and LIM domain containing 1): S817 sPERQRLssLNLtPD (in vitro); S960 ELALRRQssSPEQQK in bMERB_dom (in vitro)
- PREX2 (phosphatidylinositol-3,4,5-trisphosphate dependent Rac exchange factor 2): S1107 DTISNRDsYSDCNSN (in vitro)
- SORT1 (sortilin 1): S793 RFLVHRYsVLQQHAE (in vitro)
- HACE1 (HECT domain and ankyrin repeat containing E3 ubiquitin protein ligase 1): S385 LMKNKRDsTEITsIL (in vivo)
- PRL (prolactin): S207 LHCLRRDsHKIDNYL in Hormone_1 (in vitro, rat kinase)
- PAK2 (p21 (RAC1) activated kinase 2): S192 PRPDHTksIytRsVI (in vitro); S141 tVkQKyLsFtPPEkd (in vitro); T402 PEQSkRstMVGtPYW in Pkinase (in vitro); S197 TksIytRsVIDPVPA (in vitro)
- CALD1 (caldesmon 1): S744 GLKVGVSsRINEWLT in Caldesmon (in vitro); S714 EGVRNIksMWEkGNV in Caldesmon (in vitro)
- CASP7 (caspase 7): S239 WRsPGRGsWFVQALC in Peptidase_C14 (in vivo and in vitro); S30 DAKPDRssFVPsLFs (in vivo and in vitro); T173 FRGDRCktLLEkPKL in Peptidase_C14 (in vivo and in vitro)
- JUN (Jun proto-oncogene, AP-1 transcription factor subunit): T2 ______MtAKMETtF (in vivo and in vitro); T286 RLEEKVKtLKAQNSE in bZIP_1 (in vivo and in vitro); T8 MtAKMETtFYDDALN in Jun (in vivo and in vitro); T89 QSSNGHItTtPtPtQ in Jun (in vivo and in vitro); T93 GHItTtPtPtQFLCP in Jun (in vivo and in vitro)
- SMAD2 (SMAD family member 2): S467 sVRCssMs_______ (in vitro); S417 RMCTIRMsFVkGWGA in MH2 (in vivo and in vitro); S465 sPsVRCssMs_____ (in vitro); S464 GsPsVRCssMs____ (in vitro)
- H4C1 (H4 clustered histone 1): S47 RGGVKrIsGLIyEEt in CENP-T_C (in vivo and in vitro)
- PXN (paxillin): S272 ELDELMAsLsDFkIQ (in vivo); S274 DELMAsLsDFkIQGL (in vivo)
- ABL1 (ABL proto-oncogene 1, non-receptor tyrosine kinase): S619 PtPPKRsssFREMDG (in vivo and in vitro); S618 APtPPKRsssFREMD (in vivo and in vitro)
- MAPK6 (mitogen-activated protein kinase 6): S189 ySHKGHLsEGLVTkW in Pkinase (in vitro)
